STAT3-NLK-MAP3K7 complex
Homo sapiens, CORUM

The complex is involved in the TAK1-Nemo-like kinase (NLK) pathway.

Functions: nucleus; signal transduction
Purification: coimmunoprecipitation
Reference: PMID 15764709

Subunits (3):
- MAP3K7 (mitogen-activated protein kinase kinase kinase 7): Mitogen-activated protein kinase kinase kinase 7
- STAT3 (signal transducer and activator of transcription 3): Signal transducer and activator of transcription 3
- NLK (nemo like kinase): Serine/threonine-protein kinase NLK
